Candidate Homo sapiens genes, from OCR of the figure and alias matching: NFKB1, CHUK, IKBKB, IKBKG, IKBKE, TBK1, TNF, IL6, IL1A, IL1B, NOS2, ISYNA1, PTGS2

Caption: Inhibitory effect of ASX on the NF-κB signaling pathway
Paper: Marine-Derived Astaxanthin: Molecular Mechanisms, Biomedical Applications, and Roles in Stem Cell Biology. Aretha Rambaldi, et al. Mar Drugs. 2025 Jun;23(6). PMC12193766, F4
Pathway figure: Marine-Derived Astaxanthin: Molecular Mechanisms, Biomedical Applications, and Roles in Stem Cell Biology
